laricitrin + S-adenosyl-L-methionine = 3,3'-O-dimethylmyricetin + S-adenosyl-L-homocysteine + H(+)
Rhea reaction RHEA:74779

Participants:
- laricitrin [laricitrin(1−)]: CHEBI:60006; formula C16H11O8, charge -1; SMILES COc1cc(-c2oc3cc(O)cc(O)c3c(=O)c2[O-])cc(O)c1O
- S-adenosyl-L-methionine [S-adenosyl-L-methionine zwitterion]: CHEBI:59789; formula C15H23N6O5S, charge 1; SMILES C[S+](CC[C@H]([NH3+])C(=O)[O-])C[C@H]1O[C@@H](n2cnc3c(N)ncnc32)[C@H](O)[C@@H]1O
- 3,3'-O-dimethylmyricetin [3,3'-O-dimethylmyricetin 7-olate]: CHEBI:194066; formula C17H13O8, charge -1; SMILES COc1cc(-c2oc3cc([O-])cc(O)c3c(=O)c2OC)cc(O)c1O
- S-adenosyl-L-homocysteine [S-adenosyl-L-homocysteine zwitterion]: CHEBI:57856; formula C14H20N6O5S, charge 0; SMILES Nc1ncnc2c1ncn2[C@@H]1O[C@H](CSCC[C@H]([NH3+])C(=O)[O-])[C@@H](O)[C@H]1O
- H(+) [hydron]: CHEBI:15378; formula H, charge 1; SMILES [H+]
Reaction SMILES (left to right): COC1=CC(C2=C([O-])C(=O)C3=C(C=C(O)C=C3O)O2)=CC(O)=C1O.C[S+](CC[C@H]([NH3+])C(=O)[O-])C[C@H]1O[C@@H](N2C=NC3=C2N=CN=C3N)[C@H](O)[C@@H]1O>>COC1=C(O)C(O)=CC(C2=C(OC)C(=O)C3=C(C=C([O-])C=C3O)O2)=C1.NC1=NC=NC2=C1N=CN2[C@@H]1O[C@H](CSCC[C@H]([NH3+])C(=O)[O-])[C@@H](O)[C@H]1O.[H+]
Status: approved, chemically balanced.
Cross-references: MetaCyc RXN-13913

Enzymes curated in Swiss-Prot (2 proteins, 2 organisms):
- Solanum habrochaites (Wild tomato) (Lycopersicon hirsutum): MOMT3, Myricetin 3-O-methyltransferase 3 (M9Z1G5; physiological direction left-to-right; experimental; PMID:22711283)
- Solanum lycopersicum (Tomato) (Lycopersicon esculentum): MOMT3, Myricetin 3-O-methyltransferase 3 (A0A3Q7HYF0; physiological direction left-to-right; experimental; PMID:22711283)

Literature: PMID:22711283
